Pathway figure: NR-targeted strategies and RNA-based therapeutics in BCa
Paper: Nuclear Receptors in Bladder Cancer: Insights into miRNA-Mediated Regulation and Potential Therapeutic Implications. José Javier Flores-Estrada, et al. Int J Mol Sci. 2025 Aug;26(15). PMC12347959, F7
Candidate Homo sapiens genes, from OCR of the figure and alias matching: AR, HNF4G, NR4A1

Caption: NR-targeted strategies and RNA-based therapeutics in BCa. (A) Schematic highlighting major therapeutic approaches directed at NRs implicated in BCa progression. AR antagonists (e.g., enzalutamide), PPARγ agonists, SERMs, SARMs, and next-generation NR inhibitors have demonstrated potential in modulating tumor cell proliferation and survival. RNA-based therapies, including miRNA mimics (e.g., miR-34a targeting HNF4G) and siRNA knockdown of AR, offer a complementary strategy involving interference with NR expression and activity. Additional miRNAs, such as miR-145, miR-124, and miR-27b, have been shown to modulate NR-related pathways, including PPARγ, VDR, and NR4A1 signaling, thus affecting inflammation, apoptosis, and therapeutic resistance. (B) Combining strategies integrating NRs and RNA-based tools may increase therapeutic efficacy and offer avenues for personalized BCa management. Solid straight black arrows indicate direct activation, curved dashed black arrows indicate indirect inhibition, dashed black arrows indicate indirect activation. Created with BioRender.com (accessed on 1 May 2025)
